Quinoline (cpd03836) in ModelSEED biochemistry

formula C9H7N, charge 0, mass 129.0; SMILES c1ccc2ncccc2c1; InChIKey SMWDFEZZVXVKRB-UHFFFAOYSA-N

Synonyms: Benzo[b]pyridine; Chinolin; benzo[b]pyridine

KEGG C06413; MetaCyc QUINOLINE; ChEBI 17362

Consumed in:
- H2O + Quinoline + A <=> 1(2H)-Isoquinolinone + AH2 (rxn06867, EC 1.3.99.17)
- H2O + Quinoline + A <=> 2(1H)-Quinolinone + AH2 (rxn11648, EC 1.3.99.17)
- H2O + Quinoline + Acceptor <=> 1(2H)-Isoquinolinone + Donor-H2 (rxn17233, EC 1.3.99.17)
- H2O + Quinoline + A <=> 2-Quinolone + AH2 (rxn39486)
- H2O + Quinoline + Acceptor <=> 2-Quinolone + Donor-H2 (rxn46995)
- H2O + Quinoline + Sulfur-Acceptors <=> 2 H+ + 2-Quinolone + Donor-H2 (rxn49162)